5'-triphosphoadenylyl-(2'->5')-adenylyl-(2'->5')-adenosine(in) + ATP + H2O = 5'-triphosphoadenylyl-(2'->5')-adenylyl-(2'->5')-adenosine(out) + ADP + phosphate + H(+)
Rhea reaction RHEA:85015

Left side:
- 5'-triphosphoadenylyl-(2'->5')-adenylyl-(2'->5')-adenosine [pppA2'p5'A2'p5'A] (inside): CHEBI:67143; formula C30H34N15O25P5, charge -6; SMILES Nc1ncnc2c1ncn2[C@@H]1O[C@H](COP(=O)([O-])O[C@@H]2[C@H](O)[C@@H](COP(=O)([O-])O[C@@H]3[C@H](O)[C@@H](COP(=O)([O-])OP(=O)([O-])OP(=O)([O-])[O-])O[C@H]3n3cnc4c(N)ncnc43)O[C@H]2n2cnc3c(N)ncnc32)[C@@H](O)[C@H]1O
- ATP [ATP(4−)]: CHEBI:30616; formula C10H12N5O13P3, charge -4; SMILES Nc1ncnc2c1ncn2[C@@H]1O[C@H](COP(=O)([O-])OP(=O)([O-])OP(=O)([O-])[O-])[C@@H](O)[C@H]1O
- H2O [water]: CHEBI:15377; formula H2O, charge 0; SMILES O
Right side:
- 5'-triphosphoadenylyl-(2'->5')-adenylyl-(2'->5')-adenosine [pppA2'p5'A2'p5'A] (outside): CHEBI:67143; formula C30H34N15O25P5, charge -6; SMILES Nc1ncnc2c1ncn2[C@@H]1O[C@H](COP(=O)([O-])O[C@@H]2[C@H](O)[C@@H](COP(=O)([O-])O[C@@H]3[C@H](O)[C@@H](COP(=O)([O-])OP(=O)([O-])OP(=O)([O-])[O-])O[C@H]3n3cnc4c(N)ncnc43)O[C@H]2n2cnc3c(N)ncnc32)[C@@H](O)[C@H]1O
- ADP [ADP(3−)]: CHEBI:456216; formula C10H12N5O10P2, charge -3; SMILES Nc1ncnc2c1ncn2[C@@H]1O[C@H](COP(=O)([O-])OP(=O)([O-])[O-])[C@@H](O)[C@H]1O
- phosphate [hydrogenphosphate]: CHEBI:43474; formula HO4P, charge -2; SMILES O=P([O-])([O-])O
- H(+) [hydron]: CHEBI:15378; formula H, charge 1; SMILES [H+]
Reaction SMILES (left to right): NC1=NC=NC2=C1/N=C\N2[C@@H]1O[C@H](COP(=O)([O-])O[C@@H]2[C@H](O)[C@@H](COP(=O)([O-])O[C@@H]3[C@H](O)[C@@H](COP(=O)([O-])OP(=O)([O-])OP(=O)([O-])[O-])O[C@H]3N3/C=N\C4=C3N=CN=C4N)O[C@H]2N2/C=N\C3=C2N=CN=C3N)[C@@H](O)[C@H]1O.NC1=NC=NC2=C1N=CN2[C@@H]1O[C@H](COP(=O)([O-])OP(=O)([O-])OP(=O)([O-])[O-])[C@@H](O)[C@H]1O.[H]O[H]>>NC1=NC=NC2=C1/N=C\N2[C@@H]1O[C@H](COP(=O)([O-])O[C@@H]2[C@H](O)[C@@H](COP(=O)([O-])O[C@@H]3[C@H](O)[C@@H](COP(=O)([O-])OP(=O)([O-])OP(=O)([O-])[O-])O[C@H]3N3/C=N\C4=C3N=CN=C4N)O[C@H]2N2/C=N\C3=C2N=CN=C3N)[C@@H](O)[C@H]1O.NC1=NC=NC2=C1N=CN2[C@@H]1O[C@H](COP(=O)([O-])OP(=O)([O-])[O-])[C@@H](O)[C@H]1O.O=P([O-])([O-])O.[H+]
Status: approved, transport across a membrane, chemically balanced.

Enzymes curated in Swiss-Prot (2 proteins, 2 organisms):
- Mus musculus (Mouse): Abcc10, ATP-binding cassette sub-family C member 10 (Q8R4P9; experimental; PMID:40010341)
- Homo sapiens (Human): ABCC10, ATP-binding cassette sub-family C member 10 (Q5T3U5; by similarity)

Literature: PMID:40010341
